3-methyl-1-benzazine (cpd25757) in ModelSEED biochemistry

formula C10H9N, charge 0, mass 143.0; SMILES Cc1cnc2ccccc2c1; InChIKey DTBDAFLSBDGPEA-UHFFFAOYSA-N

Synonyms: 3-methylquinoline; beta-methylquinoline

MetaCyc CPD-962; ChEBI 20140

Consumed in:
- H2O + Acceptor + 3-methyl-1-benzazine <=> 3-Methyl-quinolin-2-ol + Donor-H2 (rxn24154, EC 1.3.99.17)
- H2O + 3-methyl-1-benzazine + Sulfur-Acceptors <=> 2 H+ + 3-Methyl-quinolin-2-ol + Donor-H2 (rxn49721)